Reaction: (R)-lipoamide (MNXM1024) + 3-Methyl-1-hydroxybutyl-ThPP (MNXM739428) = thiamine diphosphate (MNXM256) + [Dihydrolipoyllysine-residue (2-methylpropanoyl)transferase] S-(3-methylbutanoyl)dihydrolipoyllysine (MNXM730790)
Not balanced or not checked.
Compounds:
- (R)-lipoamide (MNXM1024; chebi:83094), C8H15NOS2, charge 0, SMILES NC(=O)CCCC[C@@H]1CCSS1
- 3-Methyl-1-hydroxybutyl-ThPP (MNXM739428; chebi:80220), C17H29N4O8P2S, charge 1, SMILES CC1=NC(N)=C(C[N+]2=C(C(O)CC(C)C)SC(CCOP(=O)(O)OP(=O)(O)O)=C2C)C=N1
- thiamine diphosphate (MNXM256; chebi:58937), C12H16N4O7P2S, charge -2, SMILES CC1=NC(N)=C(C[N+]2=CSC(CCOP(=O)([O-])OP(=O)([O-])[O-])=C2C)C=N1
- [Dihydrolipoyllysine-residue (2-methylpropanoyl)transferase] S-(3-methylbutanoyl)dihydrolipoyllysine (MNXM730790; chebi:80221), C13H24NO2S2*, charge 0, SMILES [*]NC(=O)CCCCC(S)CCSC(=O)CC(C)C

The same reaction in each source database:
- ModelSEED: Lipoamide + 3-Methyl-1-hydroxybutyl-TPP = TPP + H+ + S-(3-Methylbutanoyl)-dihydrolipoamide-E

Names: R07602; 3-methyl-2-oxobutanoate dehydrogenase (2-methylpropanoyl-transferring)
EC numbers: 1.2.4.4 (3-methyl-2-oxobutanoate dehydrogenase (2-methylpropanoyl-transferring))
Source identifiers: ModelSEED rxn07433
MetaNetX MNXR144603
